Organism: Escherichia coli K-12 MG1655
General function: cellular response to oxidative stress
Specific function: Could be a mediator in iron transactions between iron acquisition and iron-requiring processes, such as synthesis and/or repair of Fe-S clusters in biosynthetic enzymes. Necessary to maintain high levels of aconitase under oxidative stress.

Gene Ontology:
Function: cellular response to oxidative stress; iron ion binding

Protein: Probable Fe(2+)-trafficking protein (yggX, b2962, UniProt P0A8P3)